dTDP-4-oxo-5-C-methyl-L-rhamnose <=> dTDP-4-amino-4,6-dideoxy-5-C-methyl-D-allose
KEGG reaction R11464

Equation:
dTDP-4-oxo-5-C-methyl-L-rhamnose <=> dTDP-4-amino-4,6-dideoxy-5-C-methyl-D-allose

Compounds:
  dTDP-4-oxo-5-C-methyl-L-rhamnose (C11460, C17H26N2O15P2)
  dTDP-4-amino-4,6-dideoxy-5-C-methyl-D-allose (C11461, C17H29N3O14P2)

Substrate-product pairs:
  dTDP-4-oxo-5-C-methyl-L-rhamnose / dTDP-4-amino-4,6-dideoxy-5-C-methyl-D-allose (RC03443)

Pathways:
  Polyketide sugar unit biosynthesis (map00523)
  Biosynthesis of secondary metabolites (map01110)

Orthologs:
  aminotransferase (sgcA4, K21326)

Comment:
  unclear reaction
  incomplete reaction
